Organism: Staphylococcus epidermidis

Sub-pathway: 5,6,7,8-tetrahydrofolate from 7,8-dihydrofolate
Step 1 of 1: Dihydrofolate reductase, gene folA, UniProt P0C0P0, EC 1.5.1.3
  (6S)-5,6,7,8-tetrahydrofolate + NADP(+) = 7,8-dihydrofolate + NADPH + H(+) [RHEA:15009]
  Function: Key enzyme in folate metabolism. Catalyzes an essential reaction for de novo glycine and purine synthesis, and for DNA precursor synthesis (By similarity).

Pathway: tetrahydrofolate biosynthesis (cofactor biosynthesis) in Staphylococcus epidermidis.
